Candidate Homo sapiens genes, from OCR of the figure and alias matching: CCL2, CXCL1, IFNG, MYD88, NLRP3

Caption: Potential molecular mechanisms of IL-36R induced tissue fibrosis. IL-36R signaling promotes fibrosis development in tissues by (1) regulating dendritic cell and T cell immune responses through a MyD88 dependent pathway and (2) driving inflammation, extracellular matrix (ECM), and fibrogenic gene upregulation in fibroblasts. Nod-like receptor family pyrin domain containing 3 (NLRP3).
Paper: Interleukin-36 Cytokine/Receptor Signaling: A New Target for Tissue Fibrosis. Elaina Melton, et al. Int J Mol Sci. 2020 Sep;21(18):6458. PMC7556029, F3
Pathway figure: Molecular mechanisms of IL-36R induced tissue fibrosis
